ZYG11B: innate immunity interactions
Curated in InnateDB. Organism: Homo sapiens.

- CUL2 physically associates with ZYG11B (physical association). anti tag coimmunoprecipitation, epithelial cell, embryonic kidney cell line, PMID 21145461
- NEDD8 physically associates with ZYG11B (physical association). anti tag coimmunoprecipitation, epithelial cell, embryonic kidney cell line, PMID 21145461